Oxidative Phosphorylation in Streptomyces albus J1074
Subsystem of Salb-GEM, a genome-scale metabolic model of Streptomyces albus J1074. It holds 10 reactions and 47 genes.
The model file names no subsystems; reactions are grouped by the subsystem or pathway that their identifiers have in BiGG, VMH, KEGG or MetaCyc, so a group may be only a fragment of its pathway.

- Glycerol 3-phosphate + Ubiquinone -> Dihydroxyacetone phosphate + ubiquinol-8 in the cytoplasm. Glycerol-3-phosphate dehydrogenase (EC 1.1.5.3), encoded by XNR_3809 or XNR_5167 or XNR_5833. Included by getModelFromHomology
- H+ + NADH + Ubiquinone -> NAD+ + ubiquinol-8 in the cytoplasm. NADH dehydrogenase (ubiquinone) (EC 1.6.5.3), encoded by XNR_3630 and XNR_3677 and XNR_3631 and XNR_3632 and XNR_3467 and XNR_3633 and XNR_3634 and XNR_3678 and XNR_3635 and XNR_3635 and XNR_3636 and XNR_3637 and XNR_3680 and XNR_3638 and XNR_3681 and XNR_3639 and XNR_3682 and XNR_3640 and XNR_3683 and XNR_3641 and XNR_3684 and XNR_0809 and XNR_3642 and XNR_3685 and XNR_3643 and XNR_3686. Included by getModelFromHomology
- H+ + NADPH + Oxidized thioredoxin <-> NADP+ + Reduced thioredoxin in the cytoplasm. thioredoxin reductase (NADPH) (EC 1.8.1.9), encoded by (XNR_2994 and XNR_5675) or (XNR_2994 and XNR_2995) or (XNR_2994 and XNR_1414) or (XNR_2994 and XNR_5675) or (XNR_2994 and XNR_2995) or (XNR_2994 and XNR_1414). Included by getModelFromHomology
- ADP [cytoplasm] + 4 H+ [extracellular] + Phosphate [cytoplasm] <-> ATP [cytoplasm] + H2O [cytoplasm] + 3 H+ [cytoplasm]. ATP synthase (four protons for one ATP) (EC 3.6.3.14), encoded by XNR_1465 and XNR_1466 and XNR_1467 and XNR_1460 and XNR_1461 and XNR_1462 and XNR_1463 and XNR_1464 and XNR_1468. Included from gap-filling with RAVEN
- NAD+ + NADPH <-> NADH + NADP+ in the cytoplasm. NAD transhydrogenase (EC 1.6.1.2), encoded by XNR_5051. Included for functional fructose metabolism
- Glycerol 3-phosphate + Menaquinone 9 -> Dihydroxyacetone phosphate + Menaquinol 9 in the cytoplasm. glycerol-3-phosphate dehydrogenase (menaquinone-9) (EC 1.1.99.5), encoded by XNR_3809 or XNR_5167 or XNR_5833. Included by getModelFromHomology
- 2 H+ [cytoplasm] + Menaquinol 9 [cytoplasm] + Nitrate [cytoplasm] -> H2O [cytoplasm] + 2 H+ [extracellular] + Menaquinone 9 [cytoplasm] + Nitrite [cytoplasm]. Nitrate reductase (menaquinol-9) (EC 1.7.99.4), encoded by XNR_0415 and XNR_0414 and XNR_0413 and XNR_0412. Included by getModelFromHomology
- 2-Demethylmenaquinone + H+ + NADPH -> Demethylmenaquinol + NADP+ in the cytoplasm. NADPH Quinone reductase, encoded by XNR_3060. Included by getModelFromHomology
- Demethylmenaquinol + Fumarate -> 2-Demethylmenaquinone + Succinate in the cytoplasm. fumarate reductase(2-demthylmenaquinone-9) (EC 1.3.99.1), no gene assigned. Included for functional fructose metabolism
- 2-Demethylmenaquinone [cytoplasm] + 4 H+ [cytoplasm] + NADH [cytoplasm] -> Demethylmenaquinol [cytoplasm] + 3 H+ [extracellular] + NAD+ [cytoplasm]. NADH dehydrogenase (demethylmenaquinone-9; 3 protons) (EC 1.6.5.3), no gene assigned. Transport reactions without gene associations to test for growth in draft model

Genes: XNR_3809, XNR_5167, XNR_5833, XNR_3630, XNR_3677, XNR_3631, XNR_3632, XNR_3467, XNR_3633, XNR_3634, XNR_3678, XNR_3635, XNR_3636, XNR_3637, XNR_3680, XNR_3638, XNR_3681, XNR_3639, XNR_3682, XNR_3640, XNR_3683, XNR_3641, XNR_3684, XNR_0809, XNR_3642, XNR_3685, XNR_3643, XNR_3686, XNR_3060, XNR_2994, XNR_5675, XNR_2995, XNR_1414, XNR_0415, XNR_0414, XNR_0413, XNR_0412, XNR_1465, XNR_1466, XNR_1467, XNR_1460, XNR_1461, XNR_1462, XNR_1463, XNR_1464, XNR_1468, XNR_5051